Regulon: FMN regulon
Species: Photobacterium profundum SS9
Database: RegPrecise 3
Biological process: Riboflavin biosynthesis
Effector: Flavin mononucleotide
Regulator family: RF00050
Regulog: FMN - Vibrionales
Regulator type: RNA regulatory element
Size: 1 genes in 1 operons
Method: comparative genomics reconstruction; positions are relative to the first gene's start codon

Regulated operons:
Operon ribB
  Element: TCTGAATTCTCAGGG... at -330 (score 99.5)
  ribB (PBPRB0898): 3,4-dihydroxy-2-butanone 4-phosphate synthase
